MCCC2, methylcrotonoyl-CoA carboxylase 2 (beta) (Homo sapiens)
============================================================

Lipid-related gene in the LIPID MAPS Proteome Database (LMP003171). Gene ID 64087. UniProt Q9HCC0.

Synonyms: MCCB
Alternate names: methylcrotonoyl-CoA carboxylase beta chain, mitochondrial; biotin carboxylase; MCCase subunit beta; 3-methylcrotonyl-CoA carboxylase 2; methylcrotonoyl-Coenzyme A carboxylase 2 (beta); 3-methylcrotonyl-CoA:carbon dioxide ligase subunit beta; 3-methylcrotonyl-CoA carboxylase non-biotin-containing subunit; non-biotin containing subunit of 3-methylcrotonyl-CoA carboxylase
Map Location: 5q12-q13
EC Number: 6.4.1.4
Summary: This gene encodes the small subunit of 3-methylcrotonyl-CoA carboxylase. This enzyme functions as a heterodimer and catalyzes the carboxylation of 3-methylcrotonyl-CoA to form 3-methylglutaconyl-CoA. Mutations in this gene are associated with 3-Methylcrotonylglycinuria, an autosomal recessive disorder of leucine catabolism. [provided by RefSeq, Jul 2008]
Biophysicochemical Properties: Kinetic parameters: KM=45 uM for ATP ; KM=74 uM for 3-methylcrotonyl-CoA ; Note=kcat is 4.0 sec(-1).;
Catalytic Activity: ATP + 3-methylcrotonoyl-CoA + HCO(3)(-) = ADP + phosphate + 3-methylglutaconyl-CoA.
Disease: Methylcrotonoyl-CoA carboxylase 2 deficiency (MCC2D) [MIM
Function: Carboxyltransferase subunit of the 3-methylcrotonyl-CoA carboxylase, an enzyme that catalyzes the conversion of 3- methylcrotonyl-CoA to 3-methylglutaconyl-CoA, a critical step for leucine and isovaleric acid catabolism.
Pathway: Amino-acid degradation; L-leucine degradation; (S)-3- hydroxy-3-methylglutaryl-CoA from 3-isovaleryl-CoA
Similarity: Belongs to the AccD/PCCB family.
Similarity: Contains 1 carboxyltransferase domain.
Subcellular Location: Mitochondrion matrix .
Subunit: Probably a dodecamer composed of six biotin-containing alpha subunits (MCCC1) and six beta (MCCC2) subunits.
BioCyc pathways: leucine degradation I
Reactome pathways: Biotin transport and metabolism; Branched-chain amino acid catabolism
GO function: ATP binding (IEA); methylcrotonoyl-CoA carboxylase activity (IDA)
GO process: biotin metabolic process (TAS); branched-chain amino acid catabolic process (TAS); cellular nitrogen compound metabolic process (TAS); coenzyme A metabolic process (IEA); leucine catabolic process (TAS); small molecule metabolic process (TAS); vitamin metabolic process (TAS); water-soluble vitamin metabolic process (TAS)
GO component: cytosol (TAS); mitochondrial matrix (TAS); mitochondrion (NAS)
Domains: Acetyl-coenzyme A carboxyltransferase, C-terminal; Acetyl-coenzyme A carboxyltransferase, N-terminal; Carboxyl transferase; ClpP/crotonase-like domain